# Sphingolipid C4-hydroxylase SUR2 (SUR2, YDR297W, UniProt P38992); also called Syringomycin response protein 2

Organism: Saccharomyces cerevisiae S288C
EC: 1.-.-.-
Location: Endoplasmic reticulum membrane; Multi-pass membrane protein (Probable)
General function: Involved in iron ion binding
Specific function: Required for hydroxylation of C-4 in the sphingoid moiety of ceramide. Involved in the response to syringomycin

## Pathways
Biosynthesis of unsaturated fatty acids (PW002403); Sphingolipid metabolism (PW002479); Biosynthesis of unsaturated fatty acids (ec01040); Sphingolipid metabolism (ec00600)

## Reactions
4,4-Dimethyl-5a-cholesta-8,24-dien-3-b-ol + NADPH + oxygen => 4a-Methylzymosterol-4-carboxylic acid + NADP + water
hydron + oxygen + ferrocytochrome b5 + Sphinganine => water + Phytosphingosine + ferricytochrome b5
Sphinganine + Ferrocytochrome + oxygen + hydron <=> Phytosphingosine + ferricytochrome c + water
N-tetracosanoylsphinganine + NADPH + hydron + oxygen => NADP + N-Tetracosanoylphytosphingosine + water
N-hexacosanylsphinganine + NADPH + hydron + oxygen => NADP + N-Hexacosanoylphytosphingosine + water
Sphinganine + NADPH + hydron + oxygen => NADP + Phytosphingosine + water

## Metabolites
Phytosphingosine; 4,4-Dimethyl-5a-cholesta-8,24-dien-3-b-ol; Sphinganine; NADPH; NADP; N-tetracosanoylsphinganine; N-hexacosanylsphinganine; hydron; water; oxygen; N-Tetracosanoylphytosphingosine; N-Hexacosanoylphytosphingosine; ferricytochrome c

## Gene Ontology
Component: organelle; membrane-bounded organelle; intracellular membrane-bounded organelle; endoplasmic reticulum
Function: cation binding; metal ion binding; transition metal ion binding; iron ion binding; oxidoreductase activity; catalytic activity; binding; ion binding
Process: oxidation reduction; organic acid metabolic process; oxoacid metabolic process; carboxylic acid metabolic process; monocarboxylic acid metabolic process; metabolic process; fatty acid metabolic process; cellular metabolic process; fatty acid biosynthetic process

## References
PMID 8868422, PMID 9169867, PMID 9368039, PMID 9556590, PMID 14562106